SOCS3 (suppressor of cytokine signaling 3)
Signalling relations curated in SPIKE. Organism: Homo sapiens.

- Member of: SOCS (family)
- Upstream: JAK1 activates (+) SOCS3 by phosphorylation [Cohney 1999, PMID 10373548]
- Upstream: JAK3 activates (+) SOCS3 by phosphorylation [Cohney 1999, PMID 10373548]
- Upstream: MYC inhibits (-) SOCS3 by transcription regulation. MYC putative target genes [Zeller 2006, PMID 17093053]
- Downstream: SOCS3 inhibits (-) TRAF6 by physical interaction [Miao 2008, PMID 18055217]
- Downstream: SOCS3 inhibits (-) MAPK8IP1 by physical interaction [Miao 2008, PMID 18055217]
- Downstream: SOCS3 activates (+) CSF3R by dephosphorylation [Murray 2007, PMID 17312100]
- Downstream: SOCS3 inhibits (-) LIFR by physical interaction [Murray 2007, PMID 17312100]
- Downstream: SOCS3 inhibits (-) IL6R by physical interaction [Murray 2007, PMID 17312100]
- Interacts with: SOCS2 [PMID 16199887]; PTPN11 [PMID 11356008]; IL6ST [PMID 10777583]; MAP1S [PMID 19027008]; JAK1 [PMID 10373548]; IL2RB [PMID 10373548]; EGFR [PMID 12070153]; PIN1 (IP) [PMID 16169070, 16713569]